A drug

[Properties]
- Formula: C13H18O2
- Exact mass: 206.1307
- Mol weight: 206.28

[Efficacy]
- Analgesic, Anti-inflammatory, Antipyretic, COX inhibitor

[Targets]
- PTGS1 (COX1)
- PTGS2 (COX2)

[Pathways of the targets]
- Arachidonic acid metabolism (hsa00590)

[Metabolism]
- Enzyme: CYP2C9

[Class]
- Anti-inflammatory
- DG01504  Nonsteroidal anti-inflammatory drug (NSAID)
- DG01908  Anti-inflammatory drug, propionic acid derivative
- Metabolizing enzyme substrate
- DG01642  CYP2C9 substrate

This drug is Ibuprofen (JP19/USP/INN).
KEGG drug D00126
Also called: Advil (TN); Motrin (TN)

[Products]
- IBU (Aphena Pharma Solutions - Tennessee), IBU (Aphena Pharma Solutions - Tennessee), IBU (Aphena Pharma Solutions - Tennessee), IBU (Dr. Reddy's Laboratories Limited), IBU (Golden State Medical Supply), IBU (NuCare Pharmaceuticals), IBU (NuCare Pharmaceuticals), IBU (NuCare Pharmaceuticals), IBU (Proficient Rx LP), IBU (Proficient Rx LP), IBU (RedPharm Drug), IBUPROFEN (A-S Medication Solutions), IBUPROFEN (A-S Medication Solutions), IBUPROFEN (A-S Medication Solutions), IBUPROFEN (A-S Medication Solutions), IBUPROFEN (A-S Medication Solutions), IBUPROFEN (A-S Medication Solutions), IBUPROFEN (A-S Medication Solutions), IBUPROFEN (A-S Medication Solutions), IBUPROFEN (A-S Medication Solutions), IBUPROFEN (A-S Medication Solutions), IBUPROFEN (A-S Medication Solutions), IBUPROFEN (A-S Medication Solutions), IBUPROFEN (A-S Medication Solutions), IBUPROFEN (A-S Medication Solutions), IBUPROFEN (A-S Medication Solutions), IBUPROFEN (A-S Medication Solutions), IBUPROFEN (A-S Medication Solutions), IBUPROFEN (A-S Medication Solutions), IBUPROFEN (A-S Medication Solutions), IBUPROFEN (A-S Medication Solutions), IBUPROFEN (A-S Medication Solutions), IBUPROFEN (A-S Medication Solutions), IBUPROFEN (A-S Medication Solutions), IBUPROFEN (A-S Medication Solutions), IBUPROFEN (A-S Medication Solutions), IBUPROFEN (A-S Medication Solutions), IBUPROFEN (A-S Medication Solutions), IBUPROFEN (A-S Medication Solutions), IBUPROFEN (A-S Medication Solutions), IBUPROFEN (A-S Medication Solutions), IBUPROFEN (A-S Medication Solutions), IBUPROFEN (A-S Medication Solutions), IBUPROFEN (A-S Medication Solutions), IBUPROFEN (Actavis Pharma), IBUPROFEN (Advanced Rx Pharmacy of Tennessee), IBUPROFEN (Advanced Rx Pharmacy of Tennessee), IBUPROFEN (Advanced Rx Pharmacy of Tennessee), IBUPROFEN (Advanced Rx of Tennessee), IBUPROFEN (Advanced Rx of Tennessee), IBUPROFEN (Advanced Rx of Tennessee), IBUPROFEN (Advanced Rx of Tennessee), IBUPROFEN (Advanced Rx of Tennessee), IBUPROFEN (Advanced Rx of Tennessee), IBUPROFEN (Advanced Rx of Tennessee), IBUPROFEN (AiPing Pharmaceutical), IBUPROFEN (American Health Packaging), IBUPROFEN (Amneal Pharmaceuticals LLC), IBUPROFEN (Amneal Pharmaceuticals NY LLC), IBUPROFEN (Amneal Pharmaceuticals of New York LLC), IBUPROFEN (Amneal Pharmaceuticals of New York LLC), IBUPROFEN (Amneal Pharmaceuticals of New York LLC), IBUPROFEN (Amneal Pharmaceuticals of New York LLC), IBUPROFEN (Aphena Pharma Solutions - Tennessee), IBUPROFEN (Aphena Pharma Solutions - Tennessee), IBUPROFEN (Aphena Pharma Solutions - Tennessee), IBUPROFEN (Aphena Pharma Solutions - Tennessee), IBUPROFEN (Aphena Pharma Solutions - Tennessee), IBUPROFEN (Aphena Pharma Solutions - Tennessee), IBUPROFEN (Aphena Pharma Solutions - Tennessee), IBUPROFEN (Aphena Pharma Solutions - Tennessee), IBUPROFEN (Aphena Pharma Solutions - Tennessee), IBUPROFEN (Aphena Pharma Solutions - Tennessee), IBUPROFEN (Aphena Pharma Solutions - Tennessee), IBUPROFEN (Aphena Pharma Solutions - Tennessee), IBUPROFEN (Aphena Pharma Solutions - Tennessee), IBUPROFEN (Aphena Pharma Solutions - Tennessee), IBUPROFEN (Aphena Pharma Solutions - Tennessee), IBUPROFEN (Ascend Laboratories), IBUPROFEN (Ascend Laboratories), IBUPROFEN (Asclemed USA), IBUPROFEN (Asclemed USA), IBUPROFEN (Asclemed USA), IBUPROFEN (Aurobindo Pharma Limited), IBUPROFEN (Aurobindo Pharma Limited), IBUPROFEN (Boswell Pharmacy Services LLC d/b/a BPS Wholesale), IBUPROFEN (Brisk Pharmaceuticals), IBUPROFEN (Bryant Ranch Prepack), IBUPROFEN (Bryant Ranch Prepack), IBUPROFEN (Bryant Ranch Prepack), IBUPROFEN (Bryant Ranch Prepack), IBUPROFEN (Bryant Ranch Prepack), IBUPROFEN (Bryant Ranch Prepack), IBUPROFEN (Bryant Ranch Prepack), IBUPROFEN (Bryant Ranch Prepack), IBUPROFEN (Bryant Ranch Prepack), IBUPROFEN (Bryant Ranch Prepack), IBUPROFEN (Bryant Ranch Prepack), IBUPROFEN (Bryant Ranch Prepack), IBUPROFEN (Bryant Ranch Prepack), IBUPROFEN (Bryant Ranch Prepack), IBUPROFEN (Bryant Ranch Prepack), IBUPROFEN (Bryant Ranch Prepack), IBUPROFEN (Cardinal Health 107), IBUPROFEN (Cardinal Health 107), IBUPROFEN (Chartwell RX), IBUPROFEN (Coupler LLC), IBUPROFEN (Coupler LLC), IBUPROFEN (Coupler LLC), IBUPROFEN (DIRECT RX), IBUPROFEN (Direct Rx), IBUPROFEN (Direct_Rx), IBUPROFEN (Direct_Rx), IBUPROFEN (Direct_Rx), IBUPROFEN (Direct_rx), IBUPROFEN (EXELAN PHARMACEUTICALS), IBUPROFEN (Florida Pharmaceutical Products), IBUPROFEN (Golden State Medical Supply), IBUPROFEN (Granules India Limited), IBUPROFEN (Granules Pharmaceuticals), IBUPROFEN (HAWAII REPACK), IBUPROFEN (Legacy Pharmaceutical Packaging), IBUPROFEN (MARKSANS PHARMA LIMITED), IBUPROFEN (Major Pharmaceuticals), IBUPROFEN (Major Pharmaceuticals), IBUPROFEN (Medcore LLC), IBUPROFEN (NCS HealthCare of KY), IBUPROFEN (NCS HealthCare of KY), IBUPROFEN (NorthStar Rx LLC), IBUPROFEN (Northwind Health Company), IBUPROFEN (Northwind Health Company), IBUPROFEN (Northwind Health Company), IBUPROFEN (Northwind Health Company), IBUPROFEN (Northwind Health Company), IBUPROFEN (Northwind Health Company), IBUPROFEN (Northwind Health Company), IBUPROFEN (NuCare Pharmaceuticals), IBUPROFEN (NuCare Pharmaceuticals), IBUPROFEN (NuCare Pharmaceuticals), IBUPROFEN (NuCare Pharmaceuticals), IBUPROFEN (NuCare Pharmaceuticals), IBUPROFEN (NuCare Pharmaceuticals), IBUPROFEN (NuCare Pharmaceuticals), IBUPROFEN (NuCare Pharmaceuticals), IBUPROFEN (NuCare Pharmaceuticals), IBUPROFEN (NuCare Pharmaceuticals), IBUPROFEN (NuCare Pharmaceuticals), IBUPROFEN (NuCare Pharmaceuticals), IBUPROFEN (NuCare Pharmaceuticals), IBUPROFEN (NuCare Pharmaceuticals), IBUPROFEN (NuCare Pharmaceuticals), IBUPROFEN (NuCare Pharmaceuticals), IBUPROFEN (NuCare Pharmaceuticals), IBUPROFEN (NuCare Pharmaceuticals), IBUPROFEN (NuCare Pharmaceuticals), IBUPROFEN (NuCare Pharmaceuticals), IBUPROFEN (NuCare Pharmaceuticals), IBUPROFEN (NuCare Pharmaceuticals), IBUPROFEN (NuCare Pharmaceuticals), IBUPROFEN (NuCare Pharmaceuticals), IBUPROFEN (NuCare Pharmaceuticals), IBUPROFEN (NuCare Pharmaceuticals), IBUPROFEN (NuCare Pharmaceuticals), IBUPROFEN (NuCare Pharmaceuticals), IBUPROFEN (NuCare Pharmaceuticals), IBUPROFEN (PD-Rx Pharmaceuticals), IBUPROFEN (PD-Rx Pharmaceuticals), IBUPROFEN (PD-Rx Pharmaceuticals), IBUPROFEN (PD-Rx Pharmaceuticals), IBUPROFEN (PD-Rx Pharmaceuticals), IBUPROFEN (PD-Rx Pharmaceuticals), IBUPROFEN (PD-Rx Pharmaceuticals), IBUPROFEN (PD-Rx Pharmaceuticals), IBUPROFEN (PD-Rx Pharmaceuticals), IBUPROFEN (PD-Rx Pharmaceuticals), IBUPROFEN (PD-Rx Pharmaceuticals), IBUPROFEN (PHOENIX RX LLC), IBUPROFEN (PHOENIX RX LLC), IBUPROFEN (Padagis Israel Pharmaceuticals), IBUPROFEN (PharmPak), IBUPROFEN (PharmPak), IBUPROFEN (PharmPak), IBUPROFEN (Preferred Pharmaceuticals), IBUPROFEN (Preferred Pharmaceuticals), IBUPROFEN (Preferred Pharmaceuticals), IBUPROFEN (Preferred Pharmaceuticals), IBUPROFEN (Preferred Pharmaceuticals), IBUPROFEN (Preferred Pharmaceuticals), IBUPROFEN (Preferred Pharmaceuticals), IBUPROFEN (Preferred Pharmaceuticals), IBUPROFEN (Preferred Pharmaceuticals), IBUPROFEN (Preferred Pharmaceuticals), IBUPROFEN (Proficient Rx LP), IBUPROFEN (Proficient Rx LP), IBUPROFEN (Proficient Rx LP), IBUPROFEN (Proficient Rx LP), IBUPROFEN (Proficient Rx LP), IBUPROFEN (Proficient Rx LP), IBUPROFEN (Proficient Rx LP), IBUPROFEN (Proficient Rx LP), IBUPROFEN (Proficient Rx LP), IBUPROFEN (Proficient Rx LP), IBUPROFEN (Proficient Rx LP), IBUPROFEN (Proficient Rx LP), IBUPROFEN (Proficient Rx LP), IBUPROFEN (Proficient Rx LP), IBUPROFEN (QPharma), IBUPROFEN (QPharma), IBUPROFEN (Quality Care Products), IBUPROFEN (Quality Care Products), IBUPROFEN (REMEDYREPACK), IBUPROFEN (REMEDYREPACK), IBUPROFEN (REMEDYREPACK), IBUPROFEN (REMEDYREPACK), IBUPROFEN (REMEDYREPACK), IBUPROFEN (REMEDYREPACK), IBUPROFEN (REMEDYREPACK), IBUPROFEN (REMEDYREPACK), IBUPROFEN (REMEDYREPACK), IBUPROFEN (REMEDYREPACK), IBUPROFEN (REMEDYREPACK), IBUPROFEN (REMEDYREPACK), IBUPROFEN (REMEDYREPACK), IBUPROFEN (REMEDYREPACK), IBUPROFEN (REMEDYREPACK), IBUPROFEN (REMEDYREPACK), IBUPROFEN (REMEDYREPACK), IBUPROFEN (REMEDYREPACK), IBUPROFEN (Redpharm Drug), IBUPROFEN (Redpharm Drug), IBUPROFEN (Redpharm Drug), IBUPROFEN (Redpharm Drug), IBUPROFEN (Redpharm Drug), IBUPROFEN (SKYA HEALTH), IBUPROFEN (SOLA Pharmaceuticals), IBUPROFEN (SOLA Pharmaceuticals), IBUPROFEN (ST. MARY'S MEDICAL PARK PHARMACY), IBUPROFEN (ST. MARY'S MEDICAL PARK PHARMACY), IBUPROFEN (Sportpharm LLC), IBUPROFEN (St. Mary's Medical Park Pharmacy), IBUPROFEN (St. Mary's Medical Park Pharmacy), IBUPROFEN (St. Mary's Medical Park Pharmacy), IBUPROFEN (Strides Pharma Science Limited), IBUPROFEN (Strides Pharma Science Limited), IBUPROFEN (Sun Pharmaceutical Industries), IBUPROFEN (TIME CAP LABORATORIES), IBUPROFEN (Unit Dose Solutions), IBUPROFEN (Unit Dose Solutions), IBUPROFEN (Westminster Pharmaceuticals), IBUPROFEN (Westminster Pharmaceuticals)

[Classification]
- Anatomical Therapeutic Chemical (ATC) classification > C CARDIOVASCULAR SYSTEM > C01 CARDIAC THERAPY > C01E OTHER CARDIAC PREPARATIONS > C01EB Other cardiac preparations > C01EB16 Ibuprofen
- Anatomical Therapeutic Chemical (ATC) classification > G GENITO URINARY SYSTEM AND SEX HORMONES > G02 OTHER GYNECOLOGICALS > G02C OTHER GYNECOLOGICALS > G02CC Antiinflammatory products for vaginal administration > G02CC01 Ibuprofen
- Anatomical Therapeutic Chemical (ATC) classification > M MUSCULO-SKELETAL SYSTEM > M01 ANTIINFLAMMATORY AND ANTIRHEUMATIC PRODUCTS > M01A ANTIINFLAMMATORY AND ANTIRHEUMATIC PRODUCTS, NON-STEROIDS > M01AE Propionic acid derivatives > M01AE01 Ibuprofen
- Anatomical Therapeutic Chemical (ATC) classification > M MUSCULO-SKELETAL SYSTEM > M02 TOPICAL PRODUCTS FOR JOINT AND MUSCULAR PAIN > M02A TOPICAL PRODUCTS FOR JOINT AND MUSCULAR PAIN > M02AA Antiinflammatory preparations, non-steroids for topical use > M02AA13 Ibuprofen
- Anatomical Therapeutic Chemical (ATC) classification > R RESPIRATORY SYSTEM > R02 THROAT PREPARATIONS > R02A THROAT PREPARATIONS > R02AX Other throat preparations > R02AX02 Ibuprofen
- USP drug classification > Analgesics > Nonsteroidal Anti-inflammatory Drugs > Ibuprofen
- Therapeutic category of drugs in Japan > 1  Agents affecting nervous system and sensory organs > 11  Agents affecting central nervous system > 114  Antipyretics and analgesics, anti-inflammatory agents > 1149  Others
- Classification of Japanese OTC drugs > Agents for nervous and sensory systems > 01 Cold remedy (oral use)
- Classification of Japanese OTC drugs > Agents for nervous and sensory systems > 03 Antipyretic analgesic agents
- Risk category of Japanese OTC drugs > Designated second-class OTC drugs > Inorganic and organic chemicals > Ibuprofen
- Risk category of Japanese OTC drugs > Second-class OTC drugs > Inorganic and organic chemicals > Ibuprofen
- Drug groups > Anti-inflammatory > DG01504  Nonsteroidal anti-inflammatory drug (NSAID) > DG01908  Anti-inflammatory drug, propionic acid derivative > DG00245  Ibuprofen
- Drug groups > Metabolizing enzyme substrate > DG01642  CYP2C9 substrate > DG00245  Ibuprofen
- Target-based classification of drugs > Enzymes > Oxidoreductases (EC1) > Prostaglandin synthase > PTGS1 (COX1)
- Target-based classification of drugs > Enzymes > Oxidoreductases (EC1) > Prostaglandin synthase > PTGS2 (COX2)
- Drugs listed in the Japanese Pharmacopoeia > Chemicals
- New drug approvals in Europe [br08329.html] > European public assessment reports (EPAR) authorised medicine
- Drug metabolizing enzymes and transporters [br08309.html] > Drug metabolizing enzymes
- Prodrugs [br08324.html]
- Rx-to-OTC switch list in the USA [br08315.html]
- Rx-to-OTC switch list in Japan [br08314.html]

[Comment]
- Propionic acid derivative
- Same as: C01588
- Therapeutic category: 1149
- ATC code: C01EB16 G02CC01 M01AE01 M02AA13 R02AX02
- Chemical structure group: DG00245
- Product (DG00245): D00126<JP/US> D01122<JP> D06606<JP/US>
- Product (mixture): D02152<US> D11575<US> D11897<US>

[Cross-references]
- CAS: 15687-27-1
- PubChem: 7847194
- ChEBI: 5855
- LigandBox: D00126
- J-GLOBAL: J3.134H
